Protein ubiquitination in African swine fever virus (isolate Tick/Malawi/Lil 20-1/1983) (ASFV)

Class: Protein modification

Member: Ubiquitin-conjugating enzyme E2, gene UBC (Mal-151), UniProt P25869, EC 2.3.2.23
  S-ubiquitinyl-[E1 ubiquitin-activating enzyme]-L-cysteine + [E2 ubiquitin-conjugating enzyme]-L-cysteine = [E1 ubiquitin-activating enzyme]-L-cysteine + S-ubiquitinyl-[E2 ubiquitin-conjugating enzyme]-L-cysteine.
  Cofactors: Mg(2+)
  Location: Host cytoplasm. Host nucleus. Virion
  Evidence for the pathway: by similarity
